Pathway figure: Molecular Machinery and Regulation of Autophagy in Platelets
Paper: Platelet Autophagy as a Druggable Intracellular Pathway: Therapeutic Opportunities in Thromboinflammatory Diseases. Ting-Lin Yen, et al. Pharmaceutics. 2026 Mar;18(3). PMC13028885, F1
Automatic matches of the figure's words to Homo sapiens gene names (unchecked): MTOR, UVRAG, ULK1, ATG13, ATG14, ATG101, NRBF2, SNAR-E, LAMP2, LAMP1, ATG3, ATG7, ATG12, ATG5

Caption: Molecular Machinery and Regulation of Autophagy in Platelets. This diagram outlines the core autophagy pathway in platelets, highlighting key molecular components involved in the initiation, nucleation, elongation, and degradation phases of autophagy. Upstream metabolic sensors, including AMPK and mTOR, regulate the ULK1 initiation complex (ULK1–ATG13–FIP200). Vesicle nucleation is mediated by the Beclin1–VPS34 complex, including VPS15 and ATG14L, leading to PI3P generation and phagophore formation. Autophagosome elongation requires the ATG5–ATG12–ATG16L1 conjugation system and LC3 processing (LC3-I to LC3-II) mediated by ATG4, ATG7, and ATG3. Selective cargo recognition involves adaptor proteins such as p62/SQSTM1. Fusion with lysosomes enables degradation of damaged organelles and oxidized substrates, thereby regulating platelet survival, activation, and functional responses under physiological and pathological conditions
